SynGO synapse annotation of Rock2
GO-CAM causal activity model. Organism: Mus musculus.
Rationale: Figure 9u-x. immunogold labeling in mouse cerebellum; "ROCK2 IR was observed at synapses in the cerebellar molecular layer (Fig. 9U-X; U, black arrows, near active zone; V, at presynapse only; W, at both pre- and postsynapse; X, at postsynapse only)." Figure 10e. immunogold labeling in mouse motor nerve NMJ; "Black arrows denote the ROCK2 IR localized at active zones of nerve terminals in neuromuscular junctions". Experimental description: "Normal adult mice (8-week-old C57BL/6 mice) were obtained from SLC (Japan SLC, Hamamatsu, Japan)." antibody; anti-ROCK2 antibody (1:400 dilution) (Katoh et al., 2001) PMID:11331307

Annotated activities:
1. activity of Rock2 [PMID 22986902]
   occurs in: presynaptic active zone (part of neuromuscular junction) [PMID 22986902]

2. activity of Rock2 [PMID 22986902]
   occurs in: presynaptic active zone (part of cerebellum) [PMID 22986902]

Gene products: Rock2